Organism: Homo sapiens

Steps (the source gives no order):

Reaction 1: Expression of GSTA2
Inputs: GSTA2 gene [nucleoplasm]
Outputs: GSTA2(1-222) [extracellular exosome]
Positive regulators: 2xp-Y693-STAT4 [nucleoplasm]
Experiments using human cord blood CD4(+) T cells show 22 protein spots and 20 protein spots, upregulated and downregulated proteins respectively, following Interleukin-12 stimulation (Rosengren et.al, 2005). Among the up-regulated proteins is :Glutathione S-transferase A2(GSTA2).
Where:
  2xp-Y693-STAT4 = complex of 2 p-Y693-STAT4
  p-Y693-STAT4: with O4'-phospho-L-tyrosine at 693
References, PMID: 16038020
Follows, from another pathway: p-Y693-STAT4 dimer translocates to the nucleus

Reaction 2: Expression of LMNB1
Inputs: LMNB1 gene
Outputs: LMNB1
Location: nucleoplasm
Inhibitors (-): 2xp-Y693-STAT4
Experiments using human cord blood CD4(+) T cells show 22 protein spots and 20 protein spots, upregulated and downregulated proteins respectively, following Interleukin-12 stimulation (Rosengren et.al, 2005). Among the down-regulated proteins is :Lamin-B1(LMNB1).
References, PMID: 16038020
Follows, from another pathway: p-Y693-STAT4 dimer translocates to the nucleus

Reaction 3: Expression of CAPZA1
Inputs: CAPZA1 gene [nucleoplasm]
Outputs: CAPZA1 [cytosol]
Inhibitors (-): 2xp-Y693-STAT4 [nucleoplasm]
Experiments using human cord blood CD4(+) T cells show 22 protein spots and 20 protein spots, upregulated and downregulated proteins respectively, following Interleukin-12 stimulation (Rosengren et.al, 2005). Among the down-regulated proteins is :F-actin-capping protein subunit alpha-1(CAPZA1).
References, PMID: 16038020
Follows, from another pathway: p-Y693-STAT4 dimer translocates to the nucleus

Reaction 4: Expression of IFNG gene
Inputs: IFNG gene [nucleoplasm]
Outputs: IFNG [extracellular region]
Positive regulators: 2xp-Y693-STAT4 [nucleoplasm]
The most important and most analysed IL-12-induced protein is Interferon-gamma (IFNG). In response to IL-12 normal T cells produce interferon-gamma (IFNG) (van de Vosse et al 2005). In PBMCs from subjects that lack the interleukin-12 receptor beta 2 subunit (IL12RB2) no interferon gamma is produced in response to IL-12, while in healthy subjects it is (de Jong et al 1998).
To identify genes induced by IL-12, microarray analysis of over 33.000 genes was conducted using human PBMC enriched for CD3 + T cells after stimulation for 6 h with IL-12. Approximately 90 genes were differentially induced by IL-12 stimulation, of which IFNG was upregulated 24-fold (Watford et al 2008). Expression of IL-12 induced genes was also analysed by a microarray containing 6000 human genes, in differentiated Th1 cells. In these cells IL-12 induced a 53-fold upregulation of IFNG (Rogge et al 2000)
Experiments using human cord blood CD4(+) T cells show 22 protein spots and 20 protein spots, upregulated and downregulated proteins respectively, following Interleukin-12 stimulation (Rosengren et.al, 2005).
References, PMID: 10802665, 19001140, 16038020, 16293671, 17377532, 9603733

Reaction 5: Expression of LCP1
Inputs: LCP1 gene [nucleoplasm]
Outputs: LCP1 [cell junction]
Inhibitors (-): 2xp-Y693-STAT4 [nucleoplasm]
Experiments using human cord blood CD4(+) T cells show 22 protein spots and 20 protein spots, upregulated and downregulated proteins respectively, following Interleukin-12 stimulation (Rosengren et.al, 2005). Among the down-regulated proteins is :Plastin-2(LCP1).
References, PMID: 16038020
Follows, from another pathway: p-Y693-STAT4 dimer translocates to the nucleus

Reaction 6: Expression of TALDO1
Inputs: TALDO1 gene [nucleoplasm]
Outputs: TALDO1 [cytosol]
Inhibitors (-): 2xp-Y693-STAT4 [nucleoplasm]
Experiments using human cord blood CD4(+) T cells show 22 protein spots and 20 protein spots, upregulated and downregulated proteins respectively, following Interleukin-12 stimulation (Rosengren et.al, 2005). Among the down-regulated proteins is :Transaldolase(TALDO1).
References, PMID: 16038020

Reaction 7: Expression of MTAP
Inputs: MTAP gene [nucleoplasm]
Outputs: MTAP [cytosol]
Positive regulators: 2xp-Y693-STAT4 [nucleoplasm]
Experiments using human cord blood CD4(+) T cells show 22 protein spots and 20 protein spots, upregulated and downregulated proteins respectively, following Interleukin-12 stimulation (Rosengren et.al, 2005). Among the up-regulated proteins is :S-methyl-5'-thioadenosine phosphorylase(MTAP).
References, PMID: 16038020
Follows, from another pathway: p-Y693-STAT4 dimer translocates to the nucleus

Reaction 8: SOD2 (MnSOD) gene expression
Inputs: MnSOD (SOD2) (DNA) [nucleoplasm]
Outputs: SOD2 [mitochondrial matrix]
Inhibitors (-): 2xp-Y693-STAT4 [nucleoplasm]
Experiments using human cord blood CD4(+) T cells show 22 protein spots and 20 protein spots, upregulated and downregulated proteins respectively, following Interleukin-12 stimulation (Rosengren et.al, 2005). Among the down-regulated proteins is :Superoxide dismutase [Mn], mitochondrial(SOD2).
References, PMID: 16038020

Reaction 9: Expression of CNN2
Inputs: CNN2 gene [nucleoplasm]
Outputs: CNN2 [extracellular region]
Positive regulators: 2xp-Y693-STAT4 [nucleoplasm]
Experiments using human cord blood CD4(+) T cells show 22 protein spots and 20 protein spots, upregulated and downregulated proteins respectively, following Interleukin-12 stimulation (Rosengren et.al, 2005). Among the up-regulated proteins is :Calponin-2(CNN2).
References, PMID: 16038020
Follows, from another pathway: p-Y693-STAT4 dimer translocates to the nucleus

Reaction 10: Expression of CFL1
Inputs: CFL1 gene [nucleoplasm]
Outputs: CFL1 [cytosol]
Positive regulators: 2xp-Y693-STAT4 [nucleoplasm]
Experiments using human cord blood CD4(+) T cells show 22 protein spots and 20 protein spots, upregulated and downregulated proteins respectively, following Interleukin-12 stimulation (Rosengren et.al, 2005). Among the up-regulated proteins is :Cofilin-1(CFL1).
References, PMID: 16038020
Follows, from another pathway: p-Y693-STAT4 dimer translocates to the nucleus

Reaction 11: Expression of HNRNPA2B1
Inputs: HNRNPA2B1 gene [nucleoplasm]
Outputs: HNRNPA2B1 [extracellular exosome]
Inhibitors (-): 2xp-Y693-STAT4 [nucleoplasm]
Experiments using human cord blood CD4(+) T cells show 22 protein spots and 20 protein spots, upregulated and downregulated proteins respectively, following Interleukin-12 stimulation (Rosengren et.al, 2005). Among the down-regulated proteins is :Heterogeneous nuclear ribonucleoproteins A2/B1(HNRNPA2B1).
References, PMID: 16038020
Follows, from another pathway: p-Y693-STAT4 dimer translocates to the nucleus

Reaction 12: Expression of PAK2
Inputs: PAK2 gene [nucleoplasm]
Outputs: PAK2 [cytosol]
Inhibitors (-): 2xp-Y693-STAT4 [nucleoplasm]
Experiments using human cord blood CD4(+) T cells show 22 protein spots and 20 protein spots, upregulated and downregulated proteins respectively, following Interleukin-12 stimulation (Rosengren et.al, 2005). Among the down-regulated proteins is :Serine/threonine-protein kinase PAK 2(PAK2).
References, PMID: 16038020
Follows, from another pathway: p-Y693-STAT4 dimer translocates to the nucleus

Reaction 13: Expression of PSME2
Inputs: PSME2 gene
Outputs: PSME2
Location: nucleoplasm
Positive regulators: 2xp-Y693-STAT4
Experiments using human cord blood CD4(+) T cells show 22 protein spots and 20 protein spots, upregulated and downregulated proteins respectively, following Interleukin-12 stimulation (Rosengren et.al, 2005). Among the up-regulated proteins is :Proteasome activator complex subunit 2(PSME2).
References, PMID: 16038020
Follows, from another pathway: p-Y693-STAT4 dimer translocates to the nucleus

Reaction 14: Expression of MIF
Inputs: MIF gene [nucleoplasm]
Outputs: MIF [secretory granule lumen]
Positive regulators: 2xp-Y693-STAT4 [nucleoplasm]
Experiments using human cord blood CD4(+) T cells show 22 protein spots and 20 protein spots, upregulated and downregulated proteins respectively, following Interleukin-12 stimulation (Rosengren et.al, 2005). Among the up-regulated proteins is :Macrophage migration inhibitory factor(MIF).
References, PMID: 16038020
Follows, from another pathway: p-Y693-STAT4 dimer translocates to the nucleus

Reaction 15: Expression of CA1
Inputs: CA1 gene [nucleoplasm]
Outputs: CA1 [cytosol]
Positive regulators: 2xp-Y693-STAT4 [nucleoplasm]
Experiments using human cord blood CD4(+) T cells show 22 protein spots and 20 protein spots, upregulated and downregulated proteins respectively, following Interleukin-12 stimulation (Rosengren et.al, 2005). Among the up-regulated proteins is Carbonic anhydrase 1 (CA1).
References, PMID: 16038020
Follows, from another pathway: p-Y693-STAT4 dimer translocates to the nucleus

Reaction 16: Expression of SOD1
Inputs: SOD1 gene [nucleoplasm]
Outputs: SOD1 [mitochondrial intermembrane space]
Positive regulators: 2xp-Y693-STAT4 [nucleoplasm]
Experiments using human cord blood CD4(+) T cells show 22 protein spots and 20 protein spots, upregulated and downregulated proteins respectively, following Interleukin-12 stimulation (Rosengren et.al, 2005). Among the up-regulated proteins is :Superoxide dismutase [Cu-Zn](SOD1).
References, PMID: 16038020
Follows, from another pathway: p-Y693-STAT4 dimer translocates to the nucleus

Reaction 17: Expression of Interleukin-10
Inputs: IL10 gene [nucleoplasm]
Outputs: IL10 [extracellular region]
Positive regulators: 2xp-Y693-STAT4 [nucleoplasm]
In response to IL-12 normal T cells produce interleukin-10 (IL10) (van de Vosse et al 2005).
References, PMID: 16038020, 16293671

Reaction 18: Expression of HNRNPDL
Inputs: HNRNPDL gene [nucleoplasm]
Outputs: HNRNPDL [cytosol]
Positive regulators: 2xp-Y693-STAT4 [nucleoplasm]
Experiments using human cord blood CD4(+) T cells show 22 protein spots and 20 protein spots, upregulated and downregulated proteins respectively, following Interleukin-12 stimulation (Rosengren et.al, 2005). Among the up-regulated proteins is :Heterogeneous nuclear ribonucleoprotein D-like(HNRNPDL).
References, PMID: 16038020
Follows, from another pathway: p-Y693-STAT4 dimer translocates to the nucleus

Reaction 19: Expression of PITPNA
Inputs: PITPNA gene [nucleoplasm]
Outputs: PITPNA [cytosol]
Inhibitors (-): 2xp-Y693-STAT4 [nucleoplasm]
Experiments using human cord blood CD4(+) T cells show 22 protein spots and 20 protein spots, upregulated and downregulated proteins respectively, following Interleukin-12 stimulation (Rosengren et.al, 2005). Among the up-regulated proteins is :Phosphatidylinositol transfer protein alpha isoform(PITPNA).
References, PMID: 16038020
Follows, from another pathway: p-Y693-STAT4 dimer translocates to the nucleus

Reaction 20: Expression of ANXA2
Inputs: ANXA2 gene [nucleoplasm]
Outputs: ANXA2 [extracellular region]
Inhibitors (-): 2xp-Y693-STAT4 [nucleoplasm]
Experiments using human cord blood CD4(+) T cells show 22 protein spots and 20 protein spots, upregulated and downregulated proteins respectively, following Interleukin-12 stimulation (Rosengren et.al, 2005). Among the down-regulated proteins is :Annexin A2(ANXA2), which is present in two spots probably indicating two different isoforms
References, PMID: 16038020
Follows, from another pathway: p-Y693-STAT4 dimer translocates to the nucleus

Reaction 21: Expression of ARF1
Inputs: ARF1 gene [nucleoplasm]
Outputs: Arf1 [cytosol]
Inhibitors (-): 2xp-Y693-STAT4 [nucleoplasm]
Experiments using human cord blood CD4(+) T cells show 22 protein spots and 20 protein spots, upregulated and downregulated proteins respectively, following Interleukin-12 stimulation (Rosengren et.al, 2005). Among the down-regulated proteins is :ADP-ribosylation factor 1(ARF1).
References, PMID: 16038020
Follows, from another pathway: p-Y693-STAT4 dimer translocates to the nucleus

Reaction 22: Expression of MSN
Inputs: MSN gene [nucleoplasm]
Outputs: MSN [cytosol]
Inhibitors (-): 2xp-Y693-STAT4 [nucleoplasm]
Experiments using human cord blood CD4(+) T cells show 22 protein spots and 20 protein spots, upregulated and downregulated proteins respectively, following Interleukin-12 stimulation (Rosengren et.al, 2005). Among the up-regulated proteins is :Moesin(MSN).
References, PMID: 16038020
Follows, from another pathway: p-Y693-STAT4 dimer translocates to the nucleus

Reaction 23: Expression of SNRPA1
Inputs: SNRPA1 gene
Outputs: SNRPA1
Location: nucleoplasm
Inhibitors (-): 2xp-Y693-STAT4
Experiments using human cord blood CD4(+) T cells show 22 protein spots and 20 protein spots, upregulated and downregulated proteins respectively, following Interleukin-12 stimulation (Rosengren et.al, 2005). Among the down-regulated proteins is :U2 small nuclear ribonucleoprotein A' (SNRPA1).
References, PMID: 16038020
Follows, from another pathway: p-Y693-STAT4 dimer translocates to the nucleus

Reaction 24: Expression of RALA
Inputs: RALA gene [nucleoplasm]
Outputs: GGC-RALA [cytoplasmic vesicle membrane]
Positive regulators: 2xp-Y693-STAT4 [nucleoplasm]
Experiments using human cord blood CD4(+) T cells show 22 protein spots and 20 protein spots, upregulated and downregulated proteins respectively, following Interleukin-12 stimulation (Rosengren et.al, 2005). Among the up-regulated proteins is :Ras-related protein Ral-A(RALA).
Where:
  GGC-RALA: with S-geranylgeranyl-L-cysteine at 203
References, PMID: 16038020
Follows, from another pathway: p-Y693-STAT4 dimer translocates to the nucleus

Reaction 25: Expression of CDC42
Inputs: CDC42 gene [nucleoplasm]
Outputs: CDC42 [endoplasmic reticulum membrane]
Inhibitors (-): 2xp-Y693-STAT4 [nucleoplasm]
Experiments using human cord blood CD4(+) T cells show 22 protein spots and 20 protein spots, upregulated and downregulated proteins respectively, following Interleukin-12 stimulation (Rosengren et.al, 2005). Among the down-regulated proteins is :Cell division control protein 42 homolog(CDC42).
References, PMID: 16038020
Follows, from another pathway: p-Y693-STAT4 dimer translocates to the nucleus

Reaction 26: Expression of HNRNPF
Inputs: HNRNPF gene [nucleoplasm]
Outputs: HNRNPF [plasma membrane]
Inhibitors (-): 2xp-Y693-STAT4 [nucleoplasm]
Experiments using human cord blood CD4(+) T cells show 22 protein spots and 20 protein spots, upregulated and downregulated proteins respectively, following Interleukin-12 stimulation (Rosengren et.al, 2005). Among the down-regulated proteins is :Heterogeneous nuclear ribonucleoprotein F(HNRNPF).
References, PMID: 16038020
Follows, from another pathway: p-Y693-STAT4 dimer translocates to the nucleus

Reaction 27: Expression of RPLP0
Inputs: RPLP0 gene [nucleoplasm]
Outputs: RPLP0 [cytosol]
Inhibitors (-): 2xp-Y693-STAT4 [nucleoplasm]
Experiments using human cord blood CD4(+) T cells show 22 protein spots and 20 protein spots, upregulated and downregulated proteins respectively, following Interleukin-12 stimulation (Rosengren et.al, 2005). Among the down-regulated proteins is :60S acidic ribosomal protein P0(RPLP0).
References, PMID: 16038020
Follows, from another pathway: p-Y693-STAT4 dimer translocates to the nucleus

Reaction 28: Expression of PDCD4
Inputs: PDCD4 gene [nucleoplasm]
Outputs: PDCD4 [cytosol]
Positive regulators: 2xp-Y693-STAT4 [nucleoplasm]
Experiments using human cord blood CD4(+) T cells show 22 protein spots and 20 protein spots, upregulated and downregulated proteins respectively, following Interleukin-12 stimulation (Rosengren et.al, 2005). Among the up-regulated proteins is :Programmed cell death protein 4(PDCD4).
References, PMID: 16038020
Follows, from another pathway: p-Y693-STAT4 dimer translocates to the nucleus

Reaction 29: Expression of RAP1B
Inputs: RAPB1 gene (RAP1B) [nucleoplasm]
Outputs: RAP1B [azurophil granule membrane]
Inhibitors (-): 2xp-Y693-STAT4 [nucleoplasm]
Experiments using human cord blood CD4(+) T cells show 22 protein spots and 20 protein spots, upregulated and downregulated proteins respectively, following Interleukin-12 stimulation (Rosengren et.al, 2005). Among the down-regulated proteins is :Ras-related protein Rap-1b(RAP1B).
References, PMID: 16038020
Follows, from another pathway: p-Y693-STAT4 dimer translocates to the nucleus

Reaction 30: Expression of SERPINB2
Inputs: SERPINB2 gene [nucleoplasm]
Outputs: SERPINB2 [extracellular region]
Inhibitors (-): 2xp-Y693-STAT4 [nucleoplasm]
Experiments using human cord blood CD4(+) T cells show 22 protein spots and 20 protein spots, upregulated and downregulated proteins respectively, following Interleukin-12 stimulation (Rosengren et.al, 2005). Among the down-regulated proteins is :Plasminogen activator inhibitor 2(SERPINB2).
References, PMID: 16038020
Follows, from another pathway: p-Y693-STAT4 dimer translocates to the nucleus

Reaction 31: Expression of TCP1
Inputs: TCP1 gene [nucleoplasm]
Outputs: TCP1 [cytosol]
Positive regulators: 2xp-Y693-STAT4 [nucleoplasm]
Experiments using human cord blood CD4(+) T cells show 22 protein spots and 20 protein spots, upregulated and downregulated proteins respectively, following Interleukin-12 stimulation (Rosengren et.al, 2005). Among the proteins that is identified in more than one spot, which probably is due to different isoforms, is T-complex protein 1 subunit alpha (TCP1), one isoform of this protein is upregulated, the other down-regulated.
References, PMID: 16038020
Follows, from another pathway: p-Y693-STAT4 dimer translocates to the nucleus

Reaction 32: Expression of AIP
Inputs: AIP gene [nucleoplasm]
Outputs: AIP [cytosol]
Positive regulators: 2xp-Y693-STAT4 [nucleoplasm]
Experiments using human cord blood CD4(+) T cells show 22 protein spots and 20 protein spots, upregulated and downregulated proteins respectively, following Interleukin-12 stimulation (Rosengren et.al, 2005). Among the up-regulated proteins is :AH receptor-interacting protein(AIP).
References, PMID: 16038020
Follows, from another pathway: p-Y693-STAT4 dimer translocates to the nucleus

Reaction 33: Expression of HSPA9
Inputs: HSPA9 gene [nucleoplasm]
Outputs: HSPA9 [mitochondrial matrix]
Inhibitors (-): 2xp-Y693-STAT4 [nucleoplasm]
Experiments using human cord blood CD4(+) T cells show 22 protein spots and 20 protein spots, upregulated and downregulated proteins respectively, following Interleukin-12 stimulation (Rosengren et.al, 2005). Among the down-regulated proteins is :HSPA9 protein(HSPA9).
References, PMID: 16038020
Follows, from another pathway: p-Y693-STAT4 dimer translocates to the nucleus

Reaction 34: Expression of GSTO1
Inputs: GSTO1 gene [nucleoplasm]
Outputs: GSTO1 [cytosol]
Inhibitors (-): 2xp-Y693-STAT4 [nucleoplasm]
Experiments using human cord blood CD4(+) T cells show 22 protein spots and 20 protein spots, upregulated and downregulated proteins respectively, following Interleukin-12 stimulation (Rosengren et.al, 2005). Among the up-regulated proteins is :Glutathione S-transferase omega-1(GSTO1)
References, PMID: 16038020
Follows, from another pathway: p-Y693-STAT4 dimer translocates to the nucleus

Reaction 35: Expression of PPIA
Inputs: PPIA gene [nucleoplasm]
Outputs: PPIA [extracellular exosome]
Positive regulators: 2xp-Y693-STAT4 [nucleoplasm]
Experiments using human cord blood CD4(+) T cells show 22 protein spots and 20 protein spots, upregulated and downregulated proteins respectively, following Interleukin-12 stimulation (Rosengren et.al, 2005). Among the up-regulated proteins is :Peptidyl-prolyl cis-trans isomerase A(PPIA). This protein is found in four spots, which probably represent four different isoforms.
References, PMID: 16038020
Follows, from another pathway: p-Y693-STAT4 dimer translocates to the nucleus

Reaction 36: Expression of BOLA2
Inputs: BOLA2 gene [nucleoplasm]
Outputs: BOLA2 [cytosol]
Positive regulators: 2xp-Y693-STAT4 [nucleoplasm]
Experiments using human cord blood CD4(+) T cells show 22 protein spots and 20 protein spots, upregulated and downregulated proteins respectively, following Interleukin-12 stimulation (Rosengren et.al, 2005). Among the up-regulated proteins is BolA-like protein 2 (BOLA2).
References, PMID: 16038020
Follows, from another pathway: p-Y693-STAT4 dimer translocates to the nucleus

Participating genes (37): AIP, ANXA2, ARF1, BOLA2, CA1, CAPZA1, CDC42, CFL1, CNN2, GSTA2, GSTO1, HNRNPA2B1, HNRNPDL, HNRNPF, HSPA9, IFNG, IL10, LCP1, LMNB1, MIF, MSN, MTAP, PAK2, PDCD4, PITPNA, PPIA, PSME2, RALA, RAP1B, RPLP0, SERPINB2, SNRPA1, SOD1, SOD2, STAT4, TALDO1, TCP1

These steps make up the pathway: Gene and protein expression by JAK-STAT signaling after Interleukin-12 stimulation
Reactome R-HSA-8950505

Part of: Interleukin-12 signaling

Experiments using human cord blood CD4(+) T cells show 22 protein spots and 20 protein spots, upregulated and downregulated proteins respectively, following Interleukin-12 stimulation (Rosengren et.al, 2005).
The identified upregulated proteins are: BOLA2, PSME2, MTAP, CA1, GSTA2, RALA, CNN2, CFL1, TCP1, HNRNPDL, MIF, AIP, SOD1, PPIA and PDCD4.
And the identified downregulated proteins are:
ANXA2, RPLP0, CAPZA1, SOD2, SNRPA1, LMNB1, LCP1, HSPA9, SERPINB2, HNRNPF, TALDO1, PAK2, TCP1, HNRNPA2B1, MSN, PITPNA, ARF1, SOD2, ANXA2, CDC42, RAP1B and GSTO1.
References, PMID: 16038020